The Tangled Web of Signaling in Innate Immunity
The Tangled Web of Signaling in Innate Immunity. Jeffrey J. Coleman, et al. Cell Host Microbe. ;5(4):313-315. PMC3736815, F1

An unknown GPCR responds to the presence of a pathogen activating the G protein complex, which then activates phospholipase C proteins, stimulating the synthesis of the messenger signal DAG (purple phospholipids), which then activates TPA-1 and eventually the p38/PMK MAP kinase cascade. This composite figure summarizes data regarding signaling in different tissues, and it should be noted that a number of components are absent in some tissues; e.g., DKF-2 and TOL-1 are not required in the epidermis. Solid arrows represent hypothesized direct interactions between the proteins, whereas dashed arrows indicate a suspected pathway that may contain other unknown proteins. The families of proteins are color coded as follows: G protein subunits, purple; phospholipase C, orange; protein kinase C, dark green; protein kinase D, olive green; Tribbles-like kinase, light blue; TIR domain adaptor protein, light yellow; the p38/PMK-1 MAP kinase cascade, blue; other proteins involved in innate immunity, gray. GPCR, G protein-coupled receptor.
